Occurrence, Cytoplasmic vacuolization (Renal tubule) leads to Decreased, Glomerular filtration
Key event relationship 817, AOP-Wiki
Upstream event: Occurrence, Cytoplasmic vacuolization (Renal tubule)
Downstream event: Decreased, Glomerular filtration

Taxa (evidence): Sprague-Dawley, human

Part of:
- Kidney dysfunction by decreased thyroid hormone (AOP 128)